2,5-diamino-6-ribitylamino-4(3H)-pyrimidinone 5'-phosphate (cpd15807) in ModelSEED biochemistry

formula C9H16N5O8P, charge -2, mass 353.0; SMILES Nc1nc(NC[C@H](O)[C@H](O)[C@H](O)COP(=O)([O-])[O-])c(N)c(=O)[nH]1; InChIKey ACIVVGBVOVHFPQ-RPDRRWSUSA-L

Synonyms: 1-deoxy-1-[(2,5-diamino-6-oxo-1,6-dihydropyrimidin-4-yl)amino]-5-O-phosphonato-D-ribitol; 2,5-Diamino-6-(1-D-ribitylamino)pyrimidin-4(3H)-one 5'-phosphate; 2,5-Diamino-6-(5-phospho-D-ribitylamino)pyrimidin-4(3H)-one; 2,5-diamino-6-(1-D-ribitylamino)-4(3H)-pyrimidinone 5'-phosphate(2-); 2,5-diamino-6-(1-D-ribitylamino)pyrimidin-4(3H)-one 5'-phosphate; 2,5-diamino-6-(5-phospho-D-ribitylamino)pyrimidin-4(3H)-one; 2,5-diamino-6-(5-phospho-D-ribitylamino)pyrimidin-4(3H)-one(2-)

KEGG C18910; MetaCyc CPD-10809; ChEBI 58890; BiGG 25dthpp

Formed in:
- NADH + H+ + 2,5-Diamino-6-(5'-phosphoribosylamino)-4-pyrimidineone <=> NAD + 2,5-diamino-6-ribitylamino-4(3H)-pyrimidinone 5'-phosphate (rxn10504, EC 1.1.1.302)
- NADPH + H+ + 2,5-Diamino-6-(5'-phosphoribosylamino)-4-pyrimidineone <=> NADP + 2,5-diamino-6-ribitylamino-4(3H)-pyrimidinone 5'-phosphate (rxn10505, EC 1.1.1.302)
- NH3 + 5-Amino-6--5-phosphoribitylaminouracil => H2O + H+ + 2,5-diamino-6-ribitylamino-4(3H)-pyrimidinone 5'-phosphate (rxn10506, EC 3.5.4.-)
Consumed in:
- 2,5-diamino-6-ribitylamino-4(3H)-pyrimidinone 5'-phosphate + NAD-P-OR-NOP <=> H+ + 2,5-Diamino-6-(5'-phosphoribosylamino)-4-pyrimidineone + NADH-P-OR-NOP (rxn20829, EC 1.1.1.302)